MNXR104645: Sulfoacetate transport via ABC system

Reaction: sulfoacetate [side 1] + H(+) [side 1] + ADP [side 1] + phosphate [side 1] = sulfoacetate [side 2] + ATP [side 1] + H2O [side 1]
Mass and charge balanced. Transport between compartments.

The same reaction in each source database:
- BiGG SULAabc (Sulfoacetate transport via ABC system): ADP C10H12N5O10P2 [cytosol] + H+ [cytosol] + Phosphate [cytosol] + Sulfoacetate C2H2O5S [cytosol] = ATP C10H12N5O13P3 [cytosol] + H2O H2O [cytosol] + Sulfoacetate C2H2O5S [extracellular]
- BiGG SULFACabcpp (Sulfoacetate transport via ABC system (periplasm)): ADP C10H12N5O10P2 [cytosol] + H+ [cytosol] + Phosphate [cytosol] + Sulfoacetate [cytosol] = ATP C10H12N5O13P3 [cytosol] + H2O H2O [cytosol] + Sulfoacetate [periplasm]
- ModelSEED rxn05656 (sulfoacetate transport via ABC system; SULAabc): H2O [inside] + ATP [inside] + Sulfoacetate [outside] = ADP [inside] + Phosphate [inside] + H+ [inside] + Sulfoacetate [inside]
- ModelSEED rxn09277 (sulfoacetate transport via ABC system (periplasm); SULFACabcpp; sulfoacetate transport via ABC system): H2O [inside] + ATP [inside] + Sulfoacetate [outside] = ADP [inside] + Phosphate [inside] + H+ [inside] + Sulfoacetate [inside]
- VMH SULFACabc: Water [cytosol] + ATP [cytosol] + sulfoacetate [extracellular] => h [cytosol] + ADP [cytosol] + hydrogenphosphate [cytosol] + sulfoacetate [cytosol]
- VMH SULFACabcpp: Water [cytosol] + ATP [cytosol] + sulfoacetate [periplasm] => h [cytosol] + ADP [cytosol] + hydrogenphosphate [cytosol] + sulfoacetate [cytosol]
